One subsystem of iIS312_Trypomastigote, a genome-scale metabolic model of Trypanosoma cruzi Dm28c: 1 reaction and 1 gene.

1. Myo-Inositol-1-phosphate synthase
   Beta D glucose 6 phosphate C6H11O9P => 1D-myo-Inositol 1-phosphate  (cytosol)
   Genes: TCDM_08270 Closed in the default model.

Subsystem: *Streptomycin Biosynthesis